N(omega),N(omega)-dimethyl-L-arginyl-[protein] (cpd42234) in ModelSEED biochemistry

Formed in:
- 2 S-Adenosyl-L-methionine + L-Arginyl-protein <=> 2 S-Adenosyl-homocysteine + 2 H+ + N(omega),N(omega)-dimethyl-L-arginyl-[protein] (rxn52550)
- S-Adenosyl-L-methionine + N(omega)-methyl-L-arginyl-[protein] <=> S-Adenosyl-homocysteine + H+ + N(omega),N(omega)-dimethyl-L-arginyl-[protein] (rxn52552)
Consumed in:
- O2 + 2-Oxoglutarate + N(omega),N(omega)-dimethyl-L-arginyl-[protein] <=> CO2 + Succinate + Formaldehyde + N(omega)-methyl-L-arginyl-[protein] (rxn54452)
- 2 O2 + 2 2-Oxoglutarate + N(omega),N(omega)-dimethyl-L-arginyl-[protein] <=> 2 CO2 + 2 Succinate + 2 Formaldehyde + L-Arginyl-protein (rxn54475)